An enzyme class
Reactions measured:
- NAD+ + 3alpha,7alpha,12alpha-Trihydroxy-5beta-cholanate <-> NADH + H+ + 3alpha,12alpha-Dihydroxy-7-oxo-5beta-cholanate
- NADP+ + 3alpha,7alpha,12alpha-Trihydroxy-5beta-cholanate <-> H+ + NADPH + 3alpha,12alpha-Dihydroxy-7-oxo-5beta-cholanate
- NADP+ + Chenodeoxycholate <-> H+ + NADPH + 3alpha-Hydroxy-7-oxo-5beta-cholanate
- NAD+ + Chenodeoxycholate <-> NADH + H+ + 3alpha-Hydroxy-7-oxo-5beta-cholanate

EC 1.1.1.159, 7alpha-hydroxysteroid dehydrogenase (SABIO-RK enzyme)
Other names: 7alpha-hydroxysteroid:NAD+ 7-oxidoreductase; 7alpha-hydroxy steroid dehydrogenase; 7alpha-HSDH
Class: Oxidoreductases > Acting on the CH-OH group of donors > With NAD(+) or NADP(+) as acceptor